Entner-Doudoroff pathway II (non-phosphorylative)

14 reactions in ModelSEED biochemistry, ordered through shared intermediates.

1. beta-D-Glucose:NADP+ 1-oxoreductase (rxn01109): NADP + beta-D-Glucose <=> NADPH + H+ + Gluconolactone. EC 1.1.1.119, 1.1.1.47; dG'0 -0.4 +/- 0.7 kcal/mol (openTECR)
2. D-Glucono-1,5-lactone lactonohydrolase (rxn01107): H2O + Gluconolactone => H+ + GLCN. EC 3.1.1.17; dG'0 -8.0 +/- 1.7 kcal/mol (dGPredictor)
3. D-gluconate hydro-lyase (2-dehydro-3-deoxy-D-gluconate-forming) (rxn01121): GLCN => H2O + 2-keto-3-deoxygluconate. EC 4.2.1.140, 4.2.1.39; dG'0 -11.7 +/- 1.9 kcal/mol (dGPredictor)
4. R08570 (rxn15750): 2-keto-3-deoxygluconate <=> Pyruvate + D-Glyceraldehyde. EC 4.1.2.-, 4.1.2.51; dG'0 4.4 +/- 0.0 kcal/mol (openTECR)
5. ATP:pyruvate 2-O-phosphotransferase (rxn00148): ATP + Pyruvate <=> ADP + Phosphoenolpyruvate + H+. EC 2.7.1.40; dG'0 4.7 +/- 1.1 kcal/mol (openTECR)
6. 2-phospho-D-glycerate hydro-lyase (phosphoenolpyruvate-forming) (rxn00459): 2-Phospho-D-glycerate <=> H2O + Phosphoenolpyruvate. EC 4.2.1.11; dG'0 -0.8 +/- 0.3 kcal/mol (openTECR)
7. D-glucose:NADP+ 1-oxidoreductase (rxn04945): NADP + D-Glucose <=> NADPH + H+ + Gluconolactone. EC 1.1.1.119, 1.1.1.360; dG'0 -0.4 +/- 0.7 kcal/mol (openTECR)
8. unnamed reaction (rxn44445): H2O => GLCN. EC 4.2.1.140, 4.2.1.39; dG'0 -124.7 +/- 1.6 kcal/mol (dGPredictor)
9. unnamed reaction (rxn47178): ADP + H+ => ATP + Pyruvate. dG'0 -293.0 +/- 1.5 kcal/mol (dGPredictor)
10. pyruvate oxidoreductase (rxn20651): CoA + Pyruvate + Oxidized-ferredoxins <=> CO2 + Acetyl-CoA + H+ + Reduced-ferredoxins. EC 1.2.7.1
11. D-Glyceraldehyde:NAD+ oxidoreductase (rxn01286): H2O + NAD + D-Glyceraldehyde => NADH + 2 H+ + Glycerate. EC 1.2.1.3; dG'0 -11.7 +/- 1.5 kcal/mol (dGPredictor)
12. ATP:(R)-glycerate 2-phosphotransferase (rxn08647): ATP + Glycerate <=> ADP + H+ + 2-Phospho-D-glycerate. EC 2.7.1.-, 2.7.1.165, 2.7.1.31; dG'0 -1.6 +/- 0.2 kcal/mol (eQuilibrator)
13. unnamed reaction (rxn41376): H2O + D-Glyceraldehyde + Acceptor <=> H+ + Glycerate + Donor-H2. EC 1.2.99.8
14. unnamed reaction (rxn45876): CoA + Pyruvate + 2 Oxidized-ferredoxins <=> CO2 + Acetyl-CoA + H+ + 2 Reduced-ferredoxins

Classes: Entner-Duodoroff Pathways; Sugar Degradation; Carbohydrate Degradation; Generation of Precursor Metabolite and Energy; Degradation/Utilization/Assimilation